RHEA:81471: a 3'-end 2'-deoxyribonucleotide-8-oxoguanine-DNA + H2O = 8-oxo-dGMP + a 3'-end 2'-deoxyribonucleotide-DNA + H(+)

Left side:
- a 3'-end 2'-deoxyribonucleotide-8-oxoguanine-DNA: GENERIC:19687; reactive part a 3'-end deoxyribonucleotide-8-oxoguanine residue (CHEBI:231896)
- H2O [water]: CHEBI:15377; formula H2O, charge 0; SMILES O
Right side:
- 8-oxo-dGMP [8-oxo-dGMP(2−)]: CHEBI:63224; formula C10H12N5O8P, charge -2; SMILES Nc1nc2c([nH]c(=O)n2[C@H]2C[C@H](O)[C@@H](COP(=O)([O-])[O-])O2)c(=O)[nH]1
- a 3'-end 2'-deoxyribonucleotide-DNA: GENERIC:13863; reactive part 3'-end deoxyribonucleotide residue (CHEBI:138148)
- H(+) [hydron]: CHEBI:15378; formula H, charge 1; SMILES [H+]
Reaction SMILES (left to right): *[C@H]1C[C@H](OP(=O)([O-])OC[C@H]2O[C@H](N3C(=O)NC4=C3NC(N)=NC4=O)C[C@@H]2O)[C@@H](COP(*)(=O)[O-])O1.[H]O[H]>>N/C1=N/C2=C(NC(=O)N2[C@H]2C[C@H](O)[C@@H](COP(=O)([O-])[O-])O2)C(=O)N1.*[C@H]1C[C@H](O)[C@@H](COP(*)(=O)[O-])O1.[H+]
Status: approved, chemically balanced.

Enzymes curated in Swiss-Prot (6 proteins, 6 organisms):
- Homo sapiens (Human): APEX1, DNA repair nuclease/redox regulator APEX1 (P27695; physiological direction left-to-right; experimental; PMID:15831793)
- Mus musculus (Mouse): Apex1, DNA repair nuclease/redox regulator APEX1 (P28352; physiological direction left-to-right; by similarity)
- Pan paniscus (Pygmy chimpanzee) (Bonobo): APEX1, DNA repair nuclease/redox regulator APEX1 (A1YFZ3; physiological direction left-to-right; by similarity)
- Pan troglodytes (Chimpanzee): APEX1, DNA repair nuclease/redox regulator APEX1 (A2T6Y4; physiological direction left-to-right; by similarity)
- Pongo pygmaeus (Bornean orangutan): APEX1, DNA repair nuclease/redox regulator APEX1 (A2T7I6; physiological direction left-to-right; by similarity)
- Rattus norvegicus (Rat): Apex1, DNA repair nuclease/redox regulator APEX1 (P43138; physiological direction left-to-right; by similarity)

Literature: PMID:15831793
